ammonia oxidation II (anaerobic) (MetaCyc pathway; reactions matched in BKMS-react)

1. hydrazine + oxidized c-type cytochrome = N2 + reduced c-type cytochrome + H+
   enzyme: hydrazine dehydrogenase (EC 1.7.2.8)
   note: natural substrates, generic, protein
   ids: MetaCyc 1.7.99.8-RXN
2. hydrazine + H2O + oxidized c-type cytochrome = nitric oxide + ammonium + reduced c-type cytochrome + H+
   enzyme: hydrazine synthase (EC 1.7.2.7)
   note: natural substrates, generic, protein
   ids: MetaCyc RXN-11175
3. nitric oxide + H2O + oxidized c-type cytochrome = nitrite + reduced c-type cytochrome + H+
   enzyme: nitrite reductase (NO-forming) (EC 1.7.2.1)
   note: natural substrates, generic, protein
   ids: MetaCyc NITRITE-REDUCTASE-CYTOCHROME-RXN
Gene names in square brackets are Swiss-Prot proteins with that EC number.